Phospholipid metabolism in Dinoroseobacter shibae (strain DSM 16493 / NCIMB 14021 / DFL 12)

Class: Lipid metabolism

Member: Phosphate acyltransferase, gene plsX (Dshi_1719), UniProt A8LLT3, EC 2.3.1.274
  a fatty acyl-[ACP] + phosphate = an acyl phosphate + holo-[ACP] [RHEA:42292]
  Location: Cytoplasm
  Evidence for the pathway: by sequence model
Member: Glycerol-3-phosphate acyltransferase, gene plsY (Dshi_3095), UniProt A8LL79, EC 2.3.1.275
  an acyl phosphate + sn-glycerol 3-phosphate = a 1-acyl-sn-glycero-3-phosphate + phosphate [RHEA:34075]
  Location: Cell inner membrane; Multi-pass membrane protein
  Function: Catalyzes the transfer of an acyl group from acyl-phosphate (acyl-PO(4)) to glycerol-3-phosphate (G3P) to form lysophosphatidic acid (LPA). This enzyme utilizes acyl-phosphate as fatty acyl donor, but not acyl-CoA or acyl-ACP.
  Evidence for the pathway: by sequence model
